Reaction catalysed:
- O-succinyl-L-homoserine + L-cysteine = L,L-cystathionine + succinate + H(+)
Rhea reactions: O-succinyl-L-homoserine + L-cysteine = L,L-cystathionine + succinate + H(+) (RHEA:20397)
Cofactors recorded on its proteins: pyridoxal 5'-phosphate (14)
Pathways recorded on its proteins:
- Amino-acid biosynthesis; L-methionine biosynthesis via de novo pathway; L-cystathionine from O-succinyl-L-homoserine (8)

Swiss-Prot proteins (14 in 13 organisms):
- Escherichia coli (strain K12): metB (P00935)
- Haemophilus influenzae (strain ATCC 51907 / DSM 11121 / KW20 / Rd): metB (P44502)
- Helicobacter pylori (Campylobacter pylori): metB (Q1M0P5)
- Helicobacter pylori (strain ATCC 700392 / 26695) (Campylobacter pylori): metB (P56069)
- Helicobacter pylori (strain J99 / ATCC 700824) (Campylobacter pylori J99): metB (Q9ZMW7)
- Herpetosiphon aurantiacus (Herpetosiphon giganteus): metB (P24601)
- Mycobacterium bovis (strain ATCC BAA-935 / AF2122/97): metB (P66876)
- Mycobacterium leprae (strain TN): metB (P46807)
- Mycobacterium tuberculosis (strain ATCC 25618 / H37Rv): metB (P9WGB7)
- Mycobacterium tuberculosis (strain CDC 1551 / Oshkosh): metB (P9WGB6)
- Neurospora crassa (strain ATCC 24698 / 74-OR23-1A / CBS 708.71 / DSM 1257 / FGSC 987): met-7 (P38675)
- Saccharomyces cerevisiae (strain ATCC 204508 / S288c) (Baker's yeast): STR2 (P47164), YML082W (Q04533)
- Schizosaccharomyces pombe (strain 972 / ATCC 24843) (Fission yeast): SPBC15D4.09c (O74314)

This is EC 2.5.1.48, cystathionine gamma-synthase.
Other names: cystathionine synthase; cystathionine synthetase; homoserine transsuccinylase; O-succinylhomoserine (thiol)-lyase; O-succinylhomoserine synthase; O-succinylhomoserine synthetase; O-succinyl-L-homoserine succinate-lyase (adding cysteine)
Class: Transferases (EC 2.-.-.-) > Transferring alkyl or aryl groups, other than methyl groups (EC 2.5.-.-) > Transferring alkyl or aryl groups, other than methyl groups (EC 2.5.1.-)
Comments:
- Also reacts with H2S and methanethiol as replacing agents, producing homocysteine and methionine, respectively.
- In the absence of thiol, can also catalyze beta,gamma-elimination to form 2-oxobutanoate, succinate and ammonia.
- Formerly EC 4.2.99.9.
